MNXR170600: exo-cleaving rubber dioxygenase

Reaction: (cis-1,4-isoprene)(n) (MNXM1088901) + O2 (MNXM735438) = (cis-1,4-isoprene)(n-3) (MNXM1088915) + (4Z,8Z)-4,8-dimethyl-12-oxotrideca-4,8-dienal (MNXM745784)
Not balanced or not checked.
Compounds:
- (cis-1,4-isoprene)(n) (MNXM1088901; rheaP:14414)
- O2 (MNXM735438; chebi:15379), O2, charge 0, SMILES O=O
- (cis-1,4-isoprene)(n-3) (MNXM1088915; rheaP:14554)
- (4Z,8Z)-4,8-dimethyl-12-oxotrideca-4,8-dienal (MNXM745784; chebi:139337), C15H24O2, charge 0, SMILES CC(=O)CC/C=C(/C)CC/C=C(/C)CCC=O
EC numbers: 1.13.11.85 (exo-cleaving rubber dioxygenase)

The same reaction in each source database:
- Rhea 55920: (cis-1,4-isoprene)(n) + O2 = (4Z,8Z)-4,8-dimethyl-12-oxotrideca-4,8-dienal + (cis-1,4-isoprene)(n-3)
